decaprenoxanthin beta-D-glucoside (cpd32568) in ModelSEED biochemistry

formula C56H82O7, charge 0, mass 867.26; SMILES CC1=CCC(C/C=C(\C)CO)C(C)(C)C1/C=C/C(C)=C/C=C/C(C)=C/C=C/C=C(C)/C=C/C=C(C)/C=C/C1C(C)=CCC(C/C=C(\C)CO[C@@H]2O[C@H](CO)[C@@H](O)[C@H](O)[C@H]2O)C1(C)C; InChIKey LIHZLILGNBEUKA-HCJZNBLSSA-N

Synonyms: decaprenoxanthin monoglucoside

MetaCyc CPD-20671

Formed in:
- UDP-glucose + (2R,6R,2'R,6'R)-decaprenoxanthin <=> UDP + H+ + decaprenoxanthin beta-D-glucoside (rxn42588)
Consumed in:
- UDP-glucose + decaprenoxanthin beta-D-glucoside <=> UDP + H+ + decaprenoxanthin di-(beta-D)-glucoside (rxn47871)